CTP biosynthesis via de novo pathway in Verminephrobacter eiseniae (strain EF01-2)

Class: Pyrimidine metabolism

Sub-pathway: UDP from UMP (UMPK route)
Step 1 of 1: Uridylate kinase, gene pyrH (Veis_1440), UniProt A1WHU4, EC 2.7.4.22
  UMP + ATP = UDP + ADP [RHEA:24400]
  Regulation: Inhibited by UTP.
  Location: Cytoplasm
  Evidence for the pathway: by sequence model

Sub-pathway: CTP from UDP
Step 2 of 2: CTP synthase, gene pyrG (Veis_2653), UniProt A1WL89, EC 6.3.4.2
  UTP + L-glutamine + ATP + H2O = CTP + L-glutamate + ADP + phosphate + 2 H(+) [RHEA:26426]
  L-glutamine + H2O = L-glutamate + NH4(+) [RHEA:15889]
  UTP + NH4(+) + ATP = CTP + ADP + phosphate + 2 H(+) [RHEA:16597]
  Regulation: Allosterically activated by GTP, when glutamine is the substrate; GTP has no effect on the reaction when ammonia is the substrate. The allosteric effector GTP functions by stabilizing the protein conformation that binds the tetrahedral intermediate(s) formed during glutamine hydrolysis. Inhibited by the product CTP, via allosteric rather than competitive inhibition.
  Function: Catalyzes the ATP-dependent amination of UTP to CTP with either L-glutamine or ammonia as the source of nitrogen. Regulates intracellular CTP levels through interactions with the four ribonucleotide triphosphates.
  Evidence for the pathway: by sequence model
